Organism: Shewanella baltica (strain OS185)

Sub-pathway: ADP-L-glycero-beta-D-manno-heptose from D-glycero-beta-D-manno-heptose 7-phosphate
Step 1 of 4: Bifunctional protein HldE, gene hldE (Shew185_0912), UniProt A6WJS7, EC 2.7.1.167, 2.7.7.70
  D-glycero-beta-D-manno-heptose 7-phosphate + ATP = D-glycero-beta-D-manno-heptose 1,7-bisphosphate + ADP + H(+) [RHEA:27473]
  D-glycero-beta-D-manno-heptose 1-phosphate + ATP + H(+) = ADP-D-glycero-beta-D-manno-heptose + diphosphate [RHEA:27465]
  Evidence for the pathway: by sequence model
Step 3 of 4: Bifunctional protein HldE, gene hldE (Shew185_0912), UniProt A6WJS7, EC 2.7.1.167, 2.7.7.70
  D-glycero-beta-D-manno-heptose 7-phosphate + ATP = D-glycero-beta-D-manno-heptose 1,7-bisphosphate + ADP + H(+) [RHEA:27473]
  D-glycero-beta-D-manno-heptose 1-phosphate + ATP + H(+) = ADP-D-glycero-beta-D-manno-heptose + diphosphate [RHEA:27465]
  Evidence for the pathway: by sequence model

Pathway: ADP-L-glycero-beta-D-manno-heptose biosynthesis (nucleotide-sugar biosynthesis) in Shewanella baltica (strain OS185).
